ATP + Pyruvic acid + CO2 + H2O = ADP + Oxaloacetic acid + Orthophosphate ( Alanine,Aspartic acid and Asparagine metabolism )
Source: INOH, through Pathway Commons. Organism: Homo sapiens.
Genes (1): PC
Small molecules (6): ADP; ATP; Orthophosphate; Oxaloacetate; Pyruvic acid; carbon dioxide
The pairs below are inferred automatically from reactions and complexes. Any citations are for those, not for the pair itself. Where INOH names a whole class, such as kinases, every member is listed, tested or not.

Binary relations derived from the pathway's reactions:
- Each of Pyruvic acid, Oxaloacetate is consumed under control of PC.
- Pyruvic acid is used to produce Oxaloacetate.
- Oxaloacetate is used to produce ATP, Pyruvic acid.
- PC controls production of Pyruvic acid; Oxaloacetate [PMID 6548474].
- Pyruvic acid reacts with carbon dioxide.
- Oxaloacetate reacts with ADP, Orthophosphate.
- Orthophosphate reacts with Oxaloacetate.
- Oxaloacetate reacts with ADP.